MNXR168223: 18S rRNA (adenine(1779)-N(6)/adenine(1780)-N(6))-dimethyltransferase

Reaction: adenosine(1779)/adenosine(1780) in 18S rRNA (MNXM1089994) + 4 S-adenosyl-L-methionine (MNXM1363767) = N(6)-dimethyladenosine(1779)/N(6)-dimethyladenosine(1780) in 18S rRNA (MNXM1089995) + 4 S-adenosyl-L-homocysteine (MNXM1102167)
Not balanced or not checked.
Compounds:
- adenosine(1779)/adenosine(1780) in 18S rRNA (MNXM1089994; rheaG:10234)
- S-adenosyl-L-methionine (MNXM1363767; chebi:59789), C15H23N6O5S, charge 1, SMILES C[S+](CC[C@H]([NH3+])C(=O)[O-])C[C@H]1O[C@@H](N2C=NC3=C2N=CN=C3N)[C@H](O)[C@@H]1O
- N(6)-dimethyladenosine(1779)/N(6)-dimethyladenosine(1780) in 18S rRNA (MNXM1089995; rheaG:10236)
- S-adenosyl-L-homocysteine (MNXM1102167; chebi:57856), C14H20N6O5S, charge 0, SMILES NC1=NC=NC2=C1N=CN2[C@@H]1O[C@H](CSCC[C@H]([NH3+])C(=O)[O-])[C@@H](O)[C@H]1O
EC numbers: 2.1.1.183 (18S rRNA (adenine(1779)-N(6)/adenine(1780)-N(6))-dimethyltransferase)

The same reaction in each source database:
- Rhea 42780: adenosine(1779)/adenosine(1780) in 18S rRNA + 4 S-adenosyl-L-methionine = N(6)-dimethyladenosine(1779)/N(6)-dimethyladenosine(1780) in 18S rRNA + 4 S-adenosyl-L-homocysteine + 4 H(+)
